Network: HSV ICP0 to cGAS-STING signaling pathway
KEGG network element N00570, Homo sapiens
Type: Pathogen

Definition
ICP0 -| STING1

Steps
(1) ICP0 inhibits STING1.

Perturbants
- K19436 (ICP0)  ICP0; Simplexvirus E3 ubiquitin-protein ligase ICP0

Genes
- STING1; stimulator of interferon response cGAMP interactor 1 (GeneID 340061)

Network maps
- CGAS-STING signaling (nt06520)
- Herpes simplex virus 1 (HSV-1) (nt06168)

Pathways
- Herpes simplex virus 1 infection (hsa05168)

Diseases
- Herpes simplex virus infection (H00365)

References
- Zheng C. Evasion of Cytosolic DNA-Stimulated Innate Immune Responses by Herpes Simplex Virus 1. J Virol 92:e00099-17 (2018) doi:10.1128/JVI.00099-17
- Su C et al. Evasion of host antiviral innate immunity by HSV-1, an update. Virol J 13:38 (2016) doi:10.1186/s12985-016-0495-5
- Kalamvoki M and Roizman B. HSV-1 degrades, stabilizes, requires, or is stung by STING depending on ICP0, the US3 protein kinase, and cell derivation. Proc Natl Acad Sci U S A 111:E611-7 (2014) doi:10.1073/pnas.1323414111
